Similar to mannose-6-phosphate/insulin-like growth factor II receptor (UniProt Q862E4, BMDBP01907, locus 9q27-q28)

Organism: Bos taurus
Type: enzyme
General function: Involved in glycoprotein binding

Associated metabolites:
D-Mannose